Recon3D: Citric acid cycle
Organism: Homo sapiens
20 reactions and 28 genes.

1. ATP-Citrate Lyase, EC 2.3.3.8
   ATP + CoA + Citrate → ADP + Orthophosphate + Acetyl Coenzyme A + Oxaloacetate  (cytosol)
   Genes: ACLY or ACLY
   Evidence: PMID 2295639
   Note: ATP dependent citrate lyase.  Reaction is reversible in KEGG (new EC 2.3.3.8) NCD

2. Malate Dehydrogenase, EC 1.1.1.37
   NAD+ + (S)-Malate ⇌ H+ + NADH + Oxaloacetate  (cytosol)
   Genes: MDH1B or MDH1
   Evidence: PMID 15565635, 9933076

3. Isocitrate Dehydrogenase (NADP+), EC 1.1.1.42
   NADP+ + Isocitric Acid → 2-Oxoglutarate + CO2 + NADPH  (peroxisome)
   Genes: IDH1
   Evidence: PMID 10521434
   Note: Strathern indicates this reaction as irreversible. It may be reversible. Location is the peroxisomal matrix (MIPS). IF

4. Succinate Dehydrogenase, EC 1.3.99.1
   FAD + Succinate ⇌ FADH2 + Fumarate  (mitochondrion)
   Genes: SDHA and SDHD and SDHC and SDHB
   Evidence: PMID 6945861
   Note: NCD. Biochemical, Genetic

5. Fumarase, Mitochondrial, EC 4.2.1.2
   H2O + Fumarate ⇌ (S)-Malate  (mitochondrion)
   Genes: FH
   Evidence: PMID 16774737, 17111171, 17111172
   Note: IF. Biochemical

6. Malate Dehydrogenase, Mitochondrial, EC 1.1.1.37
   NAD+ + (S)-Malate ⇌ H+ + NADH + Oxaloacetate  (mitochondrion)
   Genes: MDH2 or MDH1
   Evidence: PMID 15565635, 9933076
   Note: IF. Biochemical

7. Citrate Synthase, EC 2.3.3.1, 2.3.3.16, 2.3.3.3
   H2O + Acetyl Coenzyme A + Oxaloacetate → H+ + CoA + Citrate  (mitochondrion)
   Genes: CS or CS
   Evidence: PMID 16006620, 9933076
   Note: IF old EC number (4.1.3.7) is obsolete -- transferred to 2.3.3.1 NCD. Biochemical

8. Aconitate Hydratase, EC 4.2.1.3
   Citrate ⇌ Isocitric Acid  (mitochondrion)
   Genes: ACO2 or ACO1
   Evidence: PMID 10419470, 17244191, 17244192
   Note: IF. Biochemical

9. Isocitrate Dehydrogenase (NAD+), EC 1.1.1.41
   NAD+ + Isocitric Acid → 2-Oxoglutarate + NADH + CO2  (mitochondrion)
   Genes: (IDH3G and IDH3B and IDH3A) or (IDH3B and IDH3G and IDH3A) or (IDH3B and IDH3G and IDH3A) or (IDH3B and IDH3G and IDH3A) or (IDH3G and IDH3A and IDH3B) or (IDH3G and IDH3A and IDH3B)
   Evidence: PMID 10601238, 14555658
   Note: The reaction may be reversible. Strathern shows the reactions as irreversible. IF. Biochemical, Genetic

10. 2-Oxoglutarate Dehydrogenase, EC 1.2.1.52, 1.2.4.2, 1.8.1.4
   2-Oxoglutarate + NAD+ + CoA → NADH + CO2 + Succinyl Coenzyme A  (mitochondrion)
   Genes: (OGDH and DLD and PDHX and DLST) or (OGDH and DLD and PDHX and DLST)
   Evidence: PMID 1542694
   Note: EC taken from Ligand TV. Genetic

11. Succinate- Coenzyme A Ligase (GDP-Forming), EC 6.2.1.4
   CoA + GTP + Succinate ⇌ Orthophosphate + GDP + Succinyl Coenzyme A  (mitochondrion)
   Genes: SUCLG1 and SUCLG2
   Evidence: PMID 9765291

12. Succinate- Coenzyme A Ligase (ADP-Forming), EC 6.2.1.5
   CoA + ATP + Succinate ⇌ ADP + Orthophosphate + Succinyl Coenzyme A  (mitochondrion)
   Genes: SUCLG1 and SUCLA2
   Evidence: PMID 9765291
   Note: MIPS: cofactor ATP IF changed EC from 6.2.1.4 to 6.2.1.5 - NCD

13. Isocitrate Dehydrogenase (NADP+), EC 1.1.1.42
   NADP+ + Isocitric Acid ⇌ NADPH + 2-Oxoglutarate + CO2  (mitochondrion)
   Genes: IDH2
   Evidence: PMID 12234803, 8187868
   Note: The reaction may be reversible. Strathern shows the reaction as irreversible. IF

14. L-Alanine:2-Oxoglutarate Aminotransferase, EC 2.6.1.2
   2-Oxoglutarate + L-Alanine ⇌ L-Glutamate + Pyruvate  (mitochondrion)
   Genes: GPT2 or GPT
   Evidence: PMID 15663181, 2088925, 454616

15. Succinate:Ubiquinone Oxidoreductase, EC 1.3.5.1
   Ubiquinone-10 + Succinate → Ubiquinol-10 + Fumarate  (mitochondrion)
   Genes: SDHA and SDHB and SDHC and SDHD
   Evidence: PMID 2843227

16. Malate Dehydrogenase, Peroxisomal
   NAD+ + (S)-Malate ⇌ H+ + NADH + Oxaloacetate  (peroxisome)
   Evidence: PMID 17173541
   Note: added during gap filling. Assumption that such a reaction can exist. Mamalian peroxisome do not contain malate dehydrogenase.

17. Aconitase, EC 4.2.1.3
   Citrate ⇌ Isocitric Acid  (cytosol)
   Genes: IREB2 or ACO1
   Evidence: PMID 10419470, 17244191, 17244192
   Note: SMP. Biochemical

18. Isocitrate Dehydrogenase (NADP), EC 1.1.1.42
   NADP+ + Isocitric Acid → NADPH + 2-Oxoglutarate + CO2  (cytosol)
   Genes: IDH1
   Evidence: PMID 10521434
   Note: Two reactions (ICDH1 and ICDH2) for isocitrate dehydrogenase

19. Fumarase, EC 4.2.1.2
   H2O + Fumarate ⇌ (S)-Malate  (cytosol)
   Genes: FH

20. Citrate Lyase, EC 4.1.3.6
   Citrate → Acetate + Oxaloacetate  (cytosol)
   Genes: CLYBL or CLYBL
   Evidence: PMID 11741334